Target: STK33
Organism: Homo sapiens
Identifier: Q9BYT3
Protein name: Serine/threonine-protein kinase 33

Regulation collected from pathway and interaction resources:
STK33 (Serine/threonine-protein kinase 33) activates STK33 [PhosphoSite, SIGNOR; PMID 31537781, 18811945]
Phosphorylation at Thr382 by STK33 [PhosphoSite]

Intercellular roles and location: intracellular, receptor